A KEGG ortholog group

[Reactions catalysed]
* 3-Cyano-L-alanine + 2 H2O <=> L-Aspartate + Ammonia (R00486)
* L-Asparagine <=> 3-Cyano-L-alanine + H2O (R01267)

[Pathways]
* Cyanoamino acid metabolism (map00460)
* Metabolic pathways (map01100)
* Biosynthesis of secondary metabolites (map01110)

[Functional classification]
* Enzymes > 3. Hydrolases > 3.5  Acting on carbon-nitrogen bonds, other than peptide bonds > 3.5.5  In nitriles > 3.5.5.4  cyanoalanine nitrilase
* Enzymes > 4. Lyases > 4.2  Carbon-oxygen lyases > 4.2.1  Hydro-lyases > 4.2.1.65  3-cyanoalanine hydratase

Name of this ortholog: beta-cyano-L-alanine hydratase/nitrilase
KEGG ortholog K13035
Symbol: NIT4
EC: 3.5.5.4, 4.2.1.65

[Genes in model organisms]
* Arabidopsis thaliana (thale cress): NIT4
* Oryza sativa japonica (Japanese rice): 4330076, NIT4

[Cross-references]
* GO: 0047427 0047558

[References]
* Piotrowski M et al. The Arabidopsis thaliana isogene NIT4 and its orthologs in tobacco encode beta-cyano-L-alanine hydratase/nitrilase. J Biol Chem 276:2616-21 (2001) doi:10.1074/jbc.M007890200
